TP53: innate immunity interactions
Curated in InnateDB. Organism: Homo sapiens.

- CCL18 interacts with TP53 (physical association). two hybrid, PMID 16169070
- CCNB1 interacts with TP53 (physical association; CCNB1 dna). chromatin immunoprecipitation assay, epithelial cell, colorectal cancer cell line, PMID 16738336
- Complex of 3 interactors (acetylation; TP53 as enzyme target, EP300 as enzyme). acetylation reaction, PMID 15509808
- Complex of 3 interactors (physical association). coimmunoprecipitation, epithelial cell, colorectal cancer cell line, PMID 23148227
- Complex of 3 interactors (physical association; BBC3 dna). chromatin immunoprecipitation assays, epithelial cell, osteosarcoma cell line, PMID 16990795
- Complex of 3 interactors (physical association; CDKN1A dna). chromatin immunoprecipitation assay, epithelial cell, embryonic kidney cell line, PMID 26340092
- Complex of 3 interactors (physical association; CDKN1A dna). chromatin immunoprecipitation assays, epithelial cell, osteosarcoma cell line, PMID 16990795
- Complex of 3 interactors (physical association; CHEK1 dna). chromatin immunoprecipitation assays, epithelial cell, osteosarcoma cell line, PMID 16990795
- Complex of 3 interactors (physical association; GADD45A dna). chromatin immunoprecipitation assays, epithelial cell, osteosarcoma cell line, PMID 16990795
- Complex of 3 interactors (physical association; MDM2 dna). anti bait coimmunoprecipitation, hepatocyte, hepatoma cell line, PMID 19901969
- Complex of 3 interactors (physical association; TNFRSF10B dna). chromatin immunoprecipitation assays, epithelial cell, osteosarcoma cell line, PMID 16990795
- Complex of 3 interactors (physical interaction). coimmunoprecipitation, Burkitt lymphoma cell line, PMID 17992189
- Complex of 3 interactors (physical interaction). solid phase assay, PMID 15509808
- Complex of 4 interactors (physical association; EGR1 dna). anti tag coimmunoprecipitation, epithelial cell, embryonic kidney cell line, PMID 15225550
- Complex of 7 interactors (physical association). anti tag coimmunoprecipitation, embryonic kidney cell line, PMID 14636569
- EP300 interacts with TP53 (physical association). coimmunoprecipitation, PMID 16611888; affinity chromatography technology, PMID 18612383; affinity chromatography technology, PMID 15295102; affinity chromatography technology, PMID 16537920; affinity chromatography technology, PMID 15542844; affinity chromatography technology, PMID 16678111; affinity chromatography technology, PMID 17977830; affinity chromatography technology, PMID 9809062; affinity chromatography technology, PMID 19234109; anti bait coimmunoprecipitation, epithelial cell, ovary adenocarcinoma cell line, PMID 21187340; affinity chromatography technology, PMID 20234175; affinity chromatography technology, PMID 15558054; affinity chromatography technology, PMID 18243116; affinity chromatography technology, PMID 22266186; affinity chromatography technology, PMID 22013068; affinity chromatography technology, PMID 15509808; affinity chromatography technology, PMID 11359905; affinity chromatography technology, PMID 16959611; affinity chromatography technology, PMID 21471221; affinity chromatography technology, PMID 16611888; affinity chromatography technology, PMID 23728348; affinity chromatography technology, PMID 23880760; affinity chromatography technology, PMID 16928824; affinity chromatography technology, PMID 21187340; affinity chromatography technology, PMID 23402884; affinity chromatography technology, PMID 25156994
- IGFBP3 interacts with TP53 (physical association; IGFBP3 dna). unspecified method, PMID 9891077; chromatin immunoprecipitation assay, epithelial cell, glioblastoma cell line, PMID 18443131
- IKBKB interacts with TP53 (physical association). coimmunoprecipitation, epithelial cell, breast adenocarcinoma cell line, PMID 19883646; anti bait coimmunoprecipitation, PMID 19883646
- KDM1A interacts with TP53 (physical association). affinity chromatography technology, PMID 18573881; affinity chromatography technology, PMID 17805299; anti tag coimmunoprecipitation, epithelial cell, embryonic kidney cell line, PMID 26334721
- LGALS3 interacts with TP53 (transcriptional regulation). chromatin immunoprecipitation assay, epithelial cell, colorectal cancer cell line, PMID 16738336
- MAPK3 interacts with TP53 (physical association). anti bait coimmunoprecipitation, carcinoma cell line, PMID 10958792; affinity chromatography technology, PMID 10958792; affinity chromatography technology, PMID 21147777; affinity chromatography technology, PMID 21187340
- MSX1 interacts with TP53 (physical association). pull down, epithelial cell, cervical cancer cell line, PMID 15705871
- PKD1 interacts with TP53 (physical association; PKD1 dna). chromatin immunoprecipitation assay, epithelial cell, embryonic kidney cell line, PMID 20923779
- Phosphorylation of TP53 by Mapk1 (phosphorylation reaction; Mapk1 as enzyme, TP53 as enzyme target). protein kinase assay, PMID 10958792
- Phosphorylation of TP53 by MAPK9 (phosphorylation; MAPK9 as enzyme, TP53 as enzyme target). in-gel kinase assay, kidney cell line, PMID 11283254
- Phosphorylation of TP53 by ATM (phosphorylation reaction; ATM as enzyme, TP53 as enzyme target). experimental interaction detection, PMID 10864201; in-gel kinase assay, PMID 10608806
- Phosphorylation of TP53 by MAPK14 (phosphorylation; MAPK14 as enzyme, TP53 as enzyme target). in-gel kinase assay, epithelial cell of lung, lung cancer cell line, PMID 10581258
- RB1CC1 interacts with TP53 (physical association). anti tag coimmunoprecipitation, epithelial cell, embryonic kidney cell line, PMID 16061648; coimmunoprecipitation, epithelial cell, osteosarcoma cell line, PMID 16061648; affinity chromatography technology, PMID 20614030
- RB1CC1 physically interacts with TP53 (physical interaction). pull down, PMID 16061648
- TLR10 interacts with TP53 (transcriptional regulation; TLR10 dna). chromatin immunoprecipitation assay, T cell, peripheral blood, PMID 21483755
- TLR6 interacts with TP53 (transcriptional regulation; TLR6 dna). chromatin immunoprecipitation assay, T cell, peripheral blood, PMID 21483755
- TNFRSF10B interacts with TP53 (physical association; TNFRSF10B dna). chromatin immunoprecipitation assays, epithelial cell, osteosarcoma cell line, PMID 16990795; unspecified method, PMID 10777207
- TOP3A interacts with TP53 (physical association). chromatin immunoprecipitation assay, epithelial cell, colorectal cancer cell line, PMID 24526736
- TP53 interacts with BAD (physical association; BAD dna). chromatin immunoprecipitation assay, epithelial cell, cervical cancer cell line, PMID 24525822
- TP53 interacts with BAX (physical association; BAX dna). unspecified method, PMID 7834749; chromatin immunoprecipitation assay, epithelial cell, colorectal cancer cell line, PMID 23148227; chromatin immunoprecipitation assay, epithelial cell, osteosarcoma cell line, PMID 22480684; chromatin immunoprecipitation assay, epithelial cell of lung, lung adenocarcinoma cell line, PMID 20567883; chromatin immunoprecipitation assay, hepatocyte, hepatoma cell line, PMID 19901969
- TP53 interacts with BBC3 (physical association; BBC3 dna). chromatin immunoprecipitation assays, epithelial cell, osteosarcoma cell line, PMID 16990795; unspecified method, PMID 11572983; chromatin immunoprecipitation assay, epithelial cell, glioblastoma cell line, PMID 18443131; chromatin immunoprecipitation assay, hepatocyte, hepatoma cell line, PMID 19901969; chromatin immunoprecipitation assay, epithelial cell, breast adenocarcinoma cell line, PMID 26220208
- TP53 interacts with CDKN1A (physical association). chromatin immunoprecipitation assays, fibroblast, foreskin fibroblast cell line, PMID 16990795; chromatin immunoprecipitation assays, epithelial cell, osteosarcoma cell line, PMID 19042971; unspecified method, PMID 9679054; unspecified method, PMID 16131611; unspecified method, PMID 16434701; unspecified method, PMID 15184659; chromatin immunoprecipitation assay, epithelial cell, glioblastoma cell line, PMID 18443131; chromatin immunoprecipitation assay, epithelial cell, colorectal cancer cell line, PMID 23148227; chromatin immunoprecipitation assay, epithelial cell, osteosarcoma cell line, PMID 22480684; chromatin immunoprecipitation assay, epithelial cell, cervical cancer cell line, PMID 23092970; chromatin immunoprecipitation assay, epithelial cell, embryonic kidney cell line, PMID 21804610; chromatin immunoprecipitation assay, squamous epithelial cell, lung squamous cell carcinoma cell line, PMID 24853421; chromatin immunoprecipitation assay, epithelial cell, embryonic kidney cell line, PMID 26340092
- TP53 interacts with CDKN1A (physical association; CDKN1A as promoter; CDKN1A dna). chromatin immunoprecipitation assays, epithelial cell, colorectal cancer cell line, PMID 15509808; chromatin immunoprecipitation assays, epithelial cell, osteosarcoma cell line, PMID 16990795; electrophoretic mobility shift assay, PMID 15574328; cross-linking study, PMID 15664194; cross-linking study, PMID 15710329; unspecified method, PMID 15660129; cross-linking study, PMID 15674334; cross-linking study, PMID 15989967; cross-linking study, PMID 16009130; cross-linking study, PMID 15856012; cross-linking study, PMID 15897882
- TP53 interacts with CDKN1A (physical association; CDKN1A dna). chromatin immunoprecipitation assays, fibroblast, foreskin fibroblast cell line, PMID 16990795; chromatin immunoprecipitation assays, epithelial cell, osteosarcoma cell line, PMID 19042971; unspecified method, PMID 9679054; unspecified method, PMID 16131611; unspecified method, PMID 16434701; unspecified method, PMID 15184659; chromatin immunoprecipitation assay, epithelial cell, glioblastoma cell line, PMID 18443131; chromatin immunoprecipitation assay, epithelial cell, colorectal cancer cell line, PMID 23148227; chromatin immunoprecipitation assay, epithelial cell, osteosarcoma cell line, PMID 22480684; chromatin immunoprecipitation assay, epithelial cell, cervical cancer cell line, PMID 23092970; chromatin immunoprecipitation assay, epithelial cell, embryonic kidney cell line, PMID 21804610; chromatin immunoprecipitation assay, squamous epithelial cell, lung squamous cell carcinoma cell line, PMID 24853421; chromatin immunoprecipitation assay, epithelial cell, embryonic kidney cell line, PMID 26340092
- TP53 interacts with CDKN1A (transcriptional regulation; CDKN1A dna). chromatin immunoprecipitation assay, T cell, peripheral blood, PMID 21483755; electrophoretic mobility supershift assay, PMID 12534345
- TP53 interacts with CEBPZ (physical association). pull down, PMID 12534345; anti tag coimmunoprecipitation, fibroblast, kidney, PMID 12534345; affinity chromatography technology, PMID 12534345; anti bait coimmunoprecipitation, PMID 12534345
- TP53 interacts with CHEK1 (physical association; CHEK1 dna). chromatin immunoprecipitation assays, epithelial cell, osteosarcoma cell line, PMID 16990795; unspecified method, PMID 15016801
- TP53 interacts with DHFR (physical association; DHFR dna). chromatin immunoprecipitation assay, epithelial cell, colorectal cancer cell line, PMID 16738336
- TP53 interacts with E2F1 (physical association). anti bait coimmunoprecipitation, epithelial cell, osteosarcoma cell line, PMID 22480684
- TP53 interacts with FAS (physical association; FAS dna). unspecified method, PMID 9841917; chromatin immunoprecipitation assay, epithelial cell, glioblastoma cell line, PMID 18443131
- TP53 interacts with FXN (physical association; FXN dna). chromatin immunoprecipitation assay, epithelial cell, embryonic kidney cell line, PMID 25158131
- TP53 interacts with GADD45A (physical association; GADD45A dna). chromatin immunoprecipitation assays, epithelial cell, osteosarcoma cell line, PMID 16990795; unspecified method, PMID 9233781; unspecified method, PMID 17555406
- TP53 interacts with HNRNPK (physical association). anti bait coimmunoprecipitation, epithelial cell, cervical cancer cell line, PMID 23092970; affinity chromatography technology, PMID 23092970; anti bait coimmunoprecipitation, PMID 21821029; affinity chromatography technology, PMID 25144556
- TP53 interacts with IFI16 (physical association). affinity chromatography technology, PMID 11146555; pull down, PMID 21397192
- TP53 interacts with IRF2BP2 (transcriptional regulation). chromatin immunoprecipitation assays, epithelial cell, osteosarcoma cell line, PMID 19042971
- TP53 interacts with IRF5 (transcriptional regulation). electrophoretic mobility supershift assay, epithelial cell, non-small cell lung cancer cell, PMID 11973653
- TP53 interacts with IRF7 (physical association). chromatin immunoprecipitation assay, epithelial cell, osteosarcoma cell line, PMID 25505178
- TP53 interacts with IRF9 (physical association). anti tag coimmunoprecipitation, epithelial cell, hepatoma cell line, PMID 18220274
- TP53 interacts with Jmjd5 (physical association). anti tag coimmunoprecipitation, epithelial cell, embryonic kidney cell line, PMID 26334721
- TP53 interacts with MAPK1 (physical association). anti bait coimmunoprecipitation, carcinoma cell line, PMID 10958792; affinity chromatography technology, PMID 10958792; affinity chromatography technology, PMID 21147777; proximity ligation assay, PMID 25241761; affinity chromatography technology, PMID 23443559
- TP53 interacts with MDM2 (physical association). chromatin immunoprecipitation assays, epithelial cell, osteosarcoma cell line, PMID 19042971; unspecified method, PMID 7651818; chromatin immunoprecipitation assay, T cell, T-lymphoma cell line, PMID 15155458
- TP53 interacts with MDM2 (physical association; MDM2 dna). chromatin immunoprecipitation assays, epithelial cell, osteosarcoma cell line, PMID 19042971; unspecified method, PMID 7651818; chromatin immunoprecipitation assay, T cell, T-lymphoma cell line, PMID 15155458
- TP53 interacts with PTGS2 (physical association; PTGS2 dna). affinity chromatography technology, PMID 11687965; anti bait coimmunoprecipitation, epithelial cell, ovary adenocarcinoma cell line, PMID 21187340; coimmunoprecipitation, epithelial cell, lung adenocarcinoma cell line, PMID 15608668; coimmunoprecipitation, medulloblastoma cell line, PMID 11687965; affinity chromatography technology, PMID 16928824; affinity chromatography technology, PMID 21187340
- TP53 interacts with RELA (physical association). anti bait coimmunoprecipitation, T cell, leukemia cell line, PMID 15155458
- TP53 interacts with TLR2 (transcriptional regulation; TLR2 dna). chromatin immunoprecipitation assay, T cell, peripheral blood, PMID 21483755
- TP53 interacts with TLR4 (transcriptional regulation). chromatin immunoprecipitation assay, T cell, peripheral blood, PMID 21483755
- TP53 interacts with TLR5 (transcriptional regulation; TLR5 dna). chromatin immunoprecipitation assay, T cell, peripheral blood, PMID 21483755
- TP53 interacts with TLR8 (transcriptional regulation; TLR8 dna). chromatin immunoprecipitation assay, T cell, peripheral blood, PMID 21483755
- TP53 interacts with TOP3A (physical association). coimmunoprecipitation, epithelial cell, colorectal cancer cell line, PMID 24526736
- TP53 interacts with TP53I3 (physical association; TP53I3 dna). chromatin immunoprecipitation assay, epithelial cell, glioblastoma cell line, PMID 18443131
- TP53 interacts with TUG1 (physical association; TUG1 dna). chromatin immunoprecipitation assay, squamous epithelial cell, lung squamous cell carcinoma cell line, PMID 24853421
- TP53 interacts with UGT2B7 (physical association; UGT2B7 dna). chromatin immunoprecipitation assay, hepatocyte, hepatoma cell line, PMID 25713207
- TP53 interacts with YBX1 (physical association). pull down, epidermal cell, oral cancer cell line, PMID 11175333; affinity chromatography technology, PMID 11175333; affinity chromatography technology, PMID 21344396; affinity chromatography technology, PMID 23443559; affinity chromatography technology, PMID 25144556
- TP53 physically interacts with CDKN2A (physical interaction). coimmunoprecipitation, fibroblast, fibroblast cell line, PMID 10706102
- TP53 physically interacts with EP300 (physical interaction). pull down, PMID 11907332; coimmunoprecipitation, fibroblast, fibroblast cell line, PMID 10706102; coimmunoprecipitation, epithelial cell, melanoma cell line, PMID 15509808; coimmunoprecipitation, PMID 9194565; molecular sieving, PMID 11070080; enzymatic study, PMID 16024799; enzymatic study, PMID 19805293; pull down, PMID 15186775; enzymatic study, PMID 17452980; enzymatic study, PMID 18485870; unspecified method, PMID 15337767; pull down, PMID 9809062; pull down, PMID 11782467; enzymatic study, PMID 11782467; nuclear magnetic resonance, PMID 19217391; x ray scattering, PMID 18391200; anti tag coimmunoprecipitation, PMID 19234109; enzymatic study, PMID 12690203; enzymatic study, PMID 12162806; pull down, PMID 19218448; enzymatic study, PMID 17189186; enzymatic study, PMID 15509808; enzymatic study, PMID 16543236; pull down, PMID 19217391; atomic force microscopy, PMID 23010591; anti bait coimmunoprecipitation, PMID 19339993; enzymatic study, PMID 11070080; enzymatic study, PMID 11804596; enzymatic study, PMID 24821727; enzymatic study, PMID 23329847; affinity chromatography technology, PMID 15186775; unspecified method, PMID 15933712; coimmunoprecipitation, PMID 15558054; nuclear magnetic resonance, PMID 17438265
- TP53 physically interacts with ETS1 (physical interaction). coimmunoprecipitation, B cell, acute lymphoblastic leukemia cell line, PMID 15469934
- TP53 physically interacts with MAPK8 (physical interaction). coimmunoprecipitation, fibroblast, fibroblast cell line, PMID 10706102; coimmunoprecipitation, epithelial cell, intestinal epithelium, PMID 11108663; pull down, PMID 15538975; enzymatic study, PMID 19651615; enzymatic study, PMID 9724739; two hybrid, PMID 12514174; unspecified method, PMID 15750624
- TP53 physically interacts with MDM2 (physical interaction). surface plasmon resonance, PMID 14704432; coimmunoprecipitation, fibroblast, fibroblast cell line, PMID 10706102; coimmunoprecipitation, B cell, acute lymphoblastic leukemia cell line, PMID 15469934; coimmunoprecipitation, PMID 8875929; pull down, PMID 14596917; pull down, PMID 17525743; enzymatic study, PMID 19303885; enzymatic study, PMID 16579792; pull down, PMID 16866370; pull down, PMID 15933712; enzymatic study, PMID 16857591; pull down, PMID 17139261; molecular sieving, PMID 20591429; pull down, PMID 9271120; pull down, PMID 7686617; enzymatic study, PMID 21572037; pull down, PMID 12915590; enzymatic study, PMID 14671306; pull down, PMID 19188367; protein complementation assay, PMID 15908921; pull down, PMID 11046142; enzymatic study, PMID 20588255; pull down, PMID 15154850; pull down, PMID 11925449; pull down, PMID 18485870; pull down, PMID 18172499; enzymatic study, PMID 18665269; pull down, PMID 18309296; enzymatic study, PMID 10722742; pull down, PMID 10766163; pull down, PMID 12426395; pull down, PMID 20484049; pull down, PMID 21088494; enzymatic study, PMID 22157679; enzymatic study, PMID 21965653; two hybrid, PMID 17290220; enzymatic study, PMID 20694676; enzymatic study, PMID 16845383; enzymatic study, PMID 19656744; enzymatic study, PMID 21887275; enzymatic study, PMID 20124408; enzymatic study, PMID 21084285; enzymatic study, PMID 19816404; enzymatic study, PMID 19857530; enzymatic study, PMID 17301054; enzymatic study, PMID 19568783; enzymatic study, PMID 22124327; pull down, PMID 20847049; enzymatic study, PMID 18264029; pull down, PMID 20174603; enzymatic study, PMID 20173098; pull down, PMID 22103682; enzymatic study, PMID 21060154; pull down, PMID 21060154; enzymatic study, PMID 21084564; anti bait coimmunoprecipitation, PMID 18316739; coimmunoprecipitation, PMID 9529249; coimmunoprecipitation, PMID 11278372; coimmunoprecipitation, PMID 10608892; biochemical, PMID 7926727; isothermal titration calorimetry, PMID 19255450; coimmunoprecipitation, PMID 12529318; experimental interaction detection, PMID 10321734; molecular sieving, PMID 11070080; coimmunoprecipitation, PMID 11223036; anti tag coimmunoprecipitation, PMID 19234109; pull down, PMID 1614537; enzymatic study, PMID 22916255; protein complementation assay, PMID 22474335; enzymatic study, PMID 22301280; unspecified method, PMID 12381304; pull down, PMID 20639885; pull down, PMID 17848574; enzymatic study, PMID 15950904; pull down, PMID 10640350; unspecified method, PMID 19153082; pull down, PMID 9223638; enzymatic study, PMID 15001357; pull down, PMID 19357310; pull down, PMID 21075307; pull down, PMID 14499615; enzymatic study, PMID 16173922; enzymatic study, PMID 18467333; enzymatic study, PMID 17848574; enzymatic study, PMID 22331460; pull down, PMID 9363941; pull down, PMID 19941302; pull down, PMID 14741215; enzymatic study, PMID 20705607; pull down, PMID 21584881; two hybrid, PMID 16678796; enzymatic study, PMID 22032989; pull down, PMID 11285227; enzymatic study, PMID 17159902; pull down, PMID 18981217; unspecified method, PMID 20639885; pull down, PMID 10435614; pull down, PMID 11178989; unspecified method, PMID 16432196; unspecified method, PMID 19305137; fluorescent resonance energy transfer, PMID 20235143; far western blotting, PMID 16870621; pull down, PMID 17302414; enzymatic study, PMID 16870621; unspecified method, PMID 8058315; enzymatic study, PMID 16338390; two hybrid, PMID 21471462; pull down, PMID 16159876; pull down, PMID 17875722; pull down, PMID 16432196; enzymatic study, PMID 15242646; enzymatic study, PMID 11486026; pull down, PMID 22444248; enzymatic study, PMID 9450543; pull down, PMID 17666403; enzymatic study, PMID 15013777; unspecified method, PMID 20962272; pull down, PMID 22807444; enzymatic study, PMID 23150668; enzymatic study, PMID 23252402; enzymatic study, PMID 23572512; enzymatic study, PMID 15558054; enzymatic study, PMID 23134341; enzymatic study, PMID 17347673; pull down, PMID 19483087; unspecified method, PMID 20047188; enzymatic study, PMID 23671280; enzymatic study, PMID 19597489; pull down, PMID 23609977; two hybrid, PMID 21988832; enzymatic study, PMID 17989425; pull down, PMID 24413661; enzymatic study, PMID 24127580; enzymatic study, PMID 24567357; enzymatic study, PMID 24842904; pull down, PMID 23370271; pull down, PMID 24314634; enzymatic study, PMID 25103245; protein complementation assay, PMID 25168242; affinity chromatography technology, PMID 15867431; unspecified method, PMID 15280377; coimmunoprecipitation, PMID 15824742; unspecified method, PMID 9223638; unspecified method, PMID 10781812; affinity chromatography technology, PMID 15950904; coimmunoprecipitation, PMID 11597128; coimmunoprecipitation, PMID 15577914; coimmunoprecipitation, PMID 15558054; affinity chromatography technology, PMID 15577944; unspecified method, PMID 15688025; unspecified method, PMID 16023600; unspecified method, PMID 14671306; coimmunoprecipitation, PMID 15210108; unspecified method, PMID 15242646; unspecified method, PMID 10822382; unspecified method, PMID 10562557; affinity chromatography technology, PMID 11046142; unspecified method, PMID 15963787; unspecified method, PMID 15933712; x-ray crystallography, PMID 8875929; anti bait coimmunoprecipitation, PMID 17080083; nuclear magnetic resonance, PMID 24207125; anti bait coimmunoprecipitation, PMID 21857681; nuclear magnetic resonance, PMID 17438265; anti tag coimmunoprecipitation, PMID 17470788; anti bait coimmunoprecipitation, PMID 18172499; anti bait coimmunoprecipitation, PMID 20173098; anti bait coimmunoprecipitation, PMID 24667498
- TP53 physically interacts with NLRC4 (physical interaction; NLRC4 dna). electrophoretic mobility shift assay, PMID 15580302
- TP53 physically interacts with PYCARD (physical interaction). chromatin immunoprecipitation assays, epithelial cell, osteosarcoma cell line, PMID 14730312
- TP53 physically interacts with STAT1 (physical interaction). anti tag coimmunoprecipitation, fibroblast, PMID 17346710; gst pull down, PMID 14602726; affinity chromatography technology, lymphoblastoid cell line, PMID 15217838